FKBP15
Type: protein
Organism: Homo sapiens
Identifier: Q5T1M5
Protein name: FK506-binding protein 15

Targets:
1. FKBP15 up-regulates the activity of ACTB by binding. PMID 19121306
2. FKBP15 up-regulates the activity of WIPF1 by binding. PMID 19121306